LRP10 (Homo sapiens): relations recorded in Comparative Toxicogenomics Database
This database curates links between chemicals and genes. Its gene-to-gene pairs are inferred by rule, often only because both genes are linked to the same chemical, so the cited papers may not show a direct effect.

LRP10 has its expression controlled by INS [PMID 28628672]; NOG [PMID 27188386].
LRP10 is affected by (-)-demecolcine [PMID 23649840]; 2,3,7,8-tetrachlorodibenzodioxine [PMID 20106945, 21632981]; 3-isobutyl-1-methyl-7H-xanthine [PMID 28628672]; CGP 52608 [PMID 28238834]; Delta(9)-tetrahydrocannabinol [PMID 29691375]; aflatoxin B1 [PMID 20106945, 21632981, 21641981]; all-trans-retinoic acid [PMID 21934132, 23724009, 33167477]; atrazine [PMID 22378314]; azathioprine [PMID 22623647]; benzo[a]pyrene [PMID 20106945, 21632981, 21871943, 22316170, 26238291]; benzo[a]pyrene diol epoxide I [PMID 26238291]; bis(2-ethylhexyl) phthalate [PMID 31163220]; bisphenol A [PMID 30903817]; bisphenol F [PMID 28628672]; butanal [PMID 26079696]; calcitriol [PMID 21592394]; cisplatin [PMID 27392435]; clozapine [PMID 36482696]; copper(II) sulfate [PMID 19549813]; coumestrol [PMID 19167446]; cyclosporin A [PMID 20106945, 25562108]; dexamethasone [PMID 28628672]; disodium selenite [PMID 18175754]; dorsomorphin [PMID 27188386]; ethyl methanesulfonate [PMID 23649840].
LRP10 is affected by formaldehyde [PMID 23649840]; hydralazine [PMID 17183730]; indometacin [PMID 28628672]; mercury dibromide [PMID 26272509, 27188386]; methyl methanesulfonate [PMID 23649840]; methylmercury chloride [PMID 28001369]; niclosamide [PMID 36318118]; ozone [PMID 35430440]; paracetamol [PMID 21420995, 22230336, 26690555, 33387578]; phenylmercury acetate [PMID 26272509, 27188386]; quercetin [PMID 21632981]; silicon dioxide [PMID 25895662]; sulforaphane [PMID 26833863]; temozolomide [PMID 31758290]; testosterone [PMID 21592394]; trichostatin A [PMID 24935251, 26272509, 27188386]; valproic acid [PMID 17183730, 19101580, 19136453, 23179753, 24383497, 24935251 and 5 more].
LRP10 is in a complex with RORA.